diheptyl phthalate
organism not stated, Comparative Toxicogenomics Database, MeSH C089799

Interactions in context:
- diheptyl phthalate binds to and results in increased activity of PPARA protein (PMID 22687992)
